SynGO synapse annotation of Slc2a4
Organism: Rattus norvegicus
Type: Gene Ontology causal activity model
Rationale: Immunofluorescence with antibodies directed against GLUT4 were co-localized with a bona fide presynaptically localized protein, synapsin I. Furthermore genetic ablation of GLUT4 by shRNA-mediated KD eliminates the antibody staining, validating the specificity of the immunocytochemistry. Experimental description: Hippocampal CA1-CA3 neurons were isolated from 1- to 3-day-old rats of mixed gender

Annotated activities:
1. activity of Slc2a4 [PMID 28111082]
   occurs in: presynapse (part of hippocampal formation) [PMID 28111082]

Gene products: Slc2a4